Mechanisms of resistance to SMO inhibitors
Reproducibility of academic preclinical translational research: lessons from the development of Hedgehog pathway inhibitors to treat cancer. Tom Curran. Open Biol. 2018 Aug;8(8):180098. PMC6119869, F4

Mechanisms of resistance to SMO inhibitors. Three mechanisms of acquired resistance to SMO inhibitors have been identified in tumours, all of which result in downstream activation of the pathway. (a) Mutation of SMO in the drug-binding site leads to loss of inhibition. (b) Loss of SUFU leads to downstream activation of the pathway. (c) Amplification of GLI1, or GLI2, leads to increased expression and downstream activation of the HH pathway.

Candidate Homo sapiens genes, from OCR of the figure and alias matching: SMO, PTCH1, SUFU, GLI1
